# Dasatinib Inhibition of BCR-ABL Action Pathway (SMP0031696, PW032594)

Organism: Homo sapiens
Category: Metabolite Pathway / Drug Action

## Summary
Dasatinib is a tyrosine kinase inhibitor used to treat chronic myelogenous leukemia (CML), a cancer characterized by increased and unregulated growth of white blood cells in the bone marrow and the accumulation of these cells in the blood. The cause of CML pathophysiology is the BCR-ABL fusion protein - the result of a genetic abnormality known as the Philadelphia chromosome in which Abelson Murine Leukemia viral oncogene homolog 1 (ABL1) translocates within the Breakpoint Cluster Region (BCR) gene on chromosome 22. BCR-ABL is a cytoplasm-targeted constitutively active tyrosine kinase that activates several oncogenic pathways which promote increased cell proliferation and survival including the MAPK/ERK Pathway, the JAK-STAT Pathway, and the PI3K/Akt pathway. Dasatinib is considered a second generation BCR-ABL inhibitor (Imatinib being the progenitor) that inhibits BCR-ABL activity by binding a highly conserved ATP binding site to effectively lock the tyrosine kinase in an inactive conformation. As a result, phosphate is unable to be transferred from ATP to activate oncogenic signalling cascades. For greater detail, refer to the pathway titled BCR-ABL Action in CML Pathogenesis. Dasatinib is able to bind ABL with greater affinity than Imatinib, partly owing to its ability to recognize multiple states of the enzyme. It is therefore administered to patients with Imatinib resistance. Notably, Dasatinib is ineffective against the T315I mutation in BCR-ABL, and further research is necessary.

## Regulation
Ras activates (+) RAF
BCR-ABL/GRB2/GAB2/SOS1 complex (BCR-ABL1, GRB2, GAB2, SOS1) activates (+) Ras
MEK activates (+) MAPK
RAF activates (+) MEK
BCR-ABL/CRK/CRKL/CBL/PI3K complex (CRKL, BCR-ABL1, CRK, CBL, PIK3R1) activates (+) Akt
BCR-ABL/GRB2/GAB2/SOS1 complex (BCR-ABL1, GRB2, GAB2, SOS1) activates (+) BCR-ABL/CRK/CRKL/CBL/PI3K complex (CRKL, BCR-ABL1, CRK, CBL, PIK3R1)
Akt inhibits (-) FOXO
S-phase kinase-associated protein 2 (SKP2) inhibits (-) cyclin-dependent kinase inhibitor 1B
Akt activates (+) S-phase kinase-associated protein 2 (SKP2)
Serine/threonine-protein kinase mTOR (MTOR) activates (+) 70 kDa ribosomal protein S6 kinase
Akt activates (+) Serine/threonine-protein kinase mTOR (MTOR)
Bcl2-associated agonist of cell death (BAD) inhibits (-) Bcl-2-like protein 1 (BCL2L1)
Akt inhibits (-) Bcl2-associated agonist of cell death (BAD)
E3 ubiquitin-protein ligase Mdm2 (MDM2) inhibits (-) Cellular tumor antigen p53 (TP53)
Akt activates (+) E3 ubiquitin-protein ligase Mdm2 (MDM2)
BCR-ABL/GRB2/GAB2/SOS1 complex (BCR-ABL1, GRB2, GAB2, SOS1) activates (+) Tyrosine-protein kinase JAK2 (JAK2)
BCR-ABL/GRB2/GAB2/SOS1 complex (BCR-ABL1, GRB2, GAB2, SOS1) activates (+) STAT5A homodimer complex
Tyrosine-protein kinase JAK2 (JAK2) activates (+) STAT5A homodimer complex
Tyrosine-protein kinase JAK2 (JAK2) activates (+) Myc proto-oncogene protein (MYC)
Dasatinib inhibits (-) BCR-ABL

## Proteins
Ras; RAF; MEK; MAPK; Akt; S-phase kinase-associated protein 2 (SKP2, Q13309); E3 ubiquitin-protein ligase CBL (CBL, P22681); Serine/threonine-protein kinase mTOR (MTOR, P42345); Ribosomal protein S6 kinase beta-1 (RPS6KB1, P23443); Phosphatidylinositol 3-kinase regulatory subunit alpha (PIK3R1, P27986); Bcl2-associated agonist of cell death (BAD, Q92934); GRB2-associated-binding protein 2 (GAB2, Q9UQC2); Cyclin-dependent kinase inhibitor 1B (CDKN1B, P46527); Bcl-2-like protein 1 (BCL2L1, Q07817); Growth factor receptor-bound protein 2 (GRB2, P62993); Cellular tumor antigen p53 (TP53, P04637); Tyrosine-protein kinase JAK2 (JAK2, O60674); Signal transducer and activator of transcription 5A (STAT5A, P42229); Myc proto-oncogene protein (MYC, P01106); Son of sevenless homolog 1 (SOS1, Q07889); Adapter molecule crk (CRK, P46108); Bcr-abl1 fusion protein (BCR-ABL1, A8E194); E3 ubiquitin-protein ligase Mdm2 (MDM2, Q00987); FOXO; Crk-like protein (CRKL, P46109)

## Metabolites
Dasatinib

## References
PMID 21098337, PMID 22156549, PMID 17853901, PMID 29126136, PMID 1322798, PMID 10051406, PMID 8491186, PMID 10068651, PMID 9628581, PMID 16554811, PMID 22827337, PMID 11868160, PMID 17143285, PMID 1630456, PMID 8378094, PMID 8657152, PMID 8361759, PMID 15461802